Organism: Oceanobacillus iheyensis HTE831
Source: RegPrecise 3
Regulator type: RNA regulatory element
Size: 10 genes in 3 operons
Method: comparative genomics reconstruction; positions are relative to the first gene's start codon

Regulated operons:
Operon ileS
  Element: TAAAAGCAATGATAG... at -262 (score 127.9)
  ileS (OB1484): Isoleucyl-tRNA synthetase (EC 6.1.1.5)
Operon ileS2
  Element: TGAATTCGATGACGA... at -291 (score 90.9)
  ileS2 (OB0362): Isoleucyl-tRNA synthetase (EC 6.1.1.5)
Operon ilvB-ilvH-ilvC-leuA-leuB-leuC-leuD-ilvA
  Element: CGTTAATTCGTTGAC... at -384 (score 63.7)
  ilvB (OB2623): Acetolactate synthase large subunit (EC 2.2.1.6)
  ilvH (OB2622): Acetolactate synthase small subunit (EC 2.2.1.6)
  ilvC (OB2621): Ketol-acid reductoisomerase (EC 1.1.1.86)
  leuA (OB2620): 2-isopropylmalate synthase (EC 2.3.3.13)
  leuB (OB2619): 3-isopropylmalate dehydrogenase (EC 1.1.1.85)
  leuC (OB2618): 3-isopropylmalate dehydratase large subunit (EC 4.2.1.33)
  leuD (OB2617): 3-isopropylmalate dehydratase small subunit (EC 4.2.1.33)
  ilvA (OB2616): Threonine dehydratase (EC 4.3.1.19)

Regulon: T-box(Ile) regulon
Biological process: Amino acid metabolism
Effector: Ile-tRNA
Regulator family: RF00230
Regulog: T-box(Ile) - Bacillales
